MNXR144412: sucrose synthase

Reaction: UDP + alpha-D-Glucopyranosyl-alpha-L-sorbofuranoside = UDP-alpha-D-glucose + alpha-L-sorbopyranose
Not balanced or not checked.
Compounds:
- UDP (MNXM1102128; chebi:58223), C9H11N2O12P2, charge -3, SMILES O=C1C=CN([C@@H]2O[C@H](COP(=O)([O-])OP(=O)([O-])[O-])[C@@H](O)[C@H]2O)C(=O)N1
- alpha-D-Glucopyranosyl-alpha-L-sorbofuranoside (MNXM166956; sabiorkM:29340)
- UDP-alpha-D-glucose (MNXM1364019; chebi:58885), C15H22N2O17P2, charge -2, SMILES O=C1C=CN([C@@H]2O[C@H](COP(=O)([O-])OP(=O)([O-])O[C@H]3O[C@H](CO)[C@@H](O)[C@H](O)[C@H]3O)[C@@H](O)[C@H]2O)C(=O)N1
- alpha-L-sorbopyranose (MNXM1364097; chebi:10295), C6H12O6, charge 0, SMILES OC[C@@]1(O)OC[C@H](O)[C@@H](O)[C@@H]1O
EC numbers: 2.4.1.13 (sucrose synthase)

The same reaction in each source database:
- SABIO-RK 13764: UDP-D-glucose + L-Sorbose = UDP + alpha-D-Glucopyranosyl-alpha-L-sorbofuranoside
